MNXR156551: Lipopolysaccharide with a very long O-antigenconsisting of 15 repeat unitsgroup O:57 export

Reaction: Extracellular lipopolysaccharide group O:57 with a very long O antigen polysaccharide [side 1] = Extracellular lipopolysaccharide group O:57 with a very long O antigen polysaccharide [side 2]
Mass and charge balanced. Transport between compartments.

The same reaction in each source database:
- BiGG EX_LPS57_VL_e (Lipopolysaccharide with a very long O-antigenconsisting of 15 repeat unitsgroup O:57 export): Extracellular lipopolysaccharide group O:57 with a very long O antigen polysaccharide [model boundary] = Extracellular lipopolysaccharide group O:57 with a very long O antigen polysaccharide [extracellular]
- BiGG LPS57TVL (Lipopolysaccharide with very long O-antigen consisting of 100 repeat units group O:57 lpt translocase via ATP binding cassette): Extracellular lipopolysaccharide group O:57 with a very long O antigen polysaccharide [extracellular] = Extracellular lipopolysaccharide group O:57 with a very long O antigen polysaccharide [periplasm]
